EC 3.4.21.120: oviductin

Reaction catalysed:
- Preferential cleavage at 371-Gly-Ser-Arg-|-Trp-374 of glycoprotein gp43 in Xenopus laevis coelemic egg envelope to yield gp41
Other names: oviductal protease; ovochymase-2
Comments:
- The egg envelope of Xenopus laevis is modified during transit of the egg through the pars rectus oviduct, changing the egg envelope from an unfertilizable form to a fertilizable form.
- This process involves the conversion of glycoprotein gp43 to gp41 (ZPC) by the pars recta protease oviductin.
- It is thought that the enzymatically active protease molecule comprises the N-terminal protease domain coupled to two C-terminal CUB domains, which are related to the mammalian spermadhesin molecules implicated in mediating sperm-envelope interactions.
- Also found in Bufo japonicus.
- Belongs to peptidase family S1.
Class: Hydrolases (EC 3.-.-.-) > Acting on peptide bonds (peptidases) (EC 3.4.-.-) > Serine endopeptidases (EC 3.4.21.-)

Swiss-Prot proteins (3 in 3 organisms):
- Bufo japonicus (Japanese common toad) (Bufo praetextatus): OVCH2 (Q90WD8)
- Rhinella arenarum (Argentine common toad) (Bufo arenarum): OVCH2 (Q66TN7)
- Xenopus laevis (African clawed frog): ovch2 (P79953)
